carboxy-terminal domain RNA polymerase II polypeptide A small phosphatase
KEGG ortholog K15731
Symbol: CTDSP
EC: 3.1.3.16

## Functional classification
  KEGG Orthology (KO) > Brite Hierarchies > Protein families: metabolism > Protein phosphatases and associated proteins
  KEGG Orthology (KO) > Brite Hierarchies > Protein families: genetic information processing > Transcription machinery
  Enzymes > 3. Hydrolases > 3.1  Acting on ester bonds > 3.1.3  Phosphoric-monoester hydrolases > 3.1.3.16  protein-serine/threonine phosphatase
  Protein phosphatases and associated proteins > HAD phosphatases > Fcp/Scp phosphatases
  Transcription machinery > Eukaryotic type > RNA polymerase II system > Other transcription-related factors > Others

## Genes in model organisms
  Homo sapiens (human): CTDSP2, CTDSPL, CTDSP1
  Mus musculus (house mouse): Ctdsp1, Ctdsp2, Ctdspl
  Drosophila melanogaster (fruit fly): hzg
  Caenorhabditis elegans (nematode): scpl-1
  Saccharomyces cerevisiae (budding yeast): PSR1, PSR2
  Arabidopsis thaliana (thale cress): AT1G29770, AT1G29780, AT3G55960, AT5G45700
  Rattus norvegicus (rat): Ctdsp2, Ctdsp1
  Danio rerio (zebrafish): ctdsp2, ctdsp1, ctdspla, ctdsplb
  Schizosaccharomyces pombe (fission yeast): psr1
  Oryza sativa japonica (Japanese rice): 4327404, 4338072, 4339051

## Cross-references
  GO: 0008420

## References
  Yeo M et al. A novel RNA polymerase II C-terminal domain phosphatase that preferentially dephosphorylates serine 5. J Biol Chem 278:26078-85 (2003) doi:10.1074/jbc.M301791200
